Tcf7l2: innate immunity interactions
Curated in InnateDB. Organism: Mus musculus.

- CTNNB1 interacts with Tcf7l2 (physical association). anti tag coimmunoprecipitation, epithelial cell, embryonic kidney cell line, PMID 12861022